L-tryptophan biosynthesis in Erwinia tasmaniensis (strain DSM 17950 / CFBP 7177 / CIP 109463 / NCPPB 4357 / Et1/99)

Class: Amino-acid biosynthesis

Sub-pathway: L-tryptophan from chorismate
Step 2 of 5: Anthranilate phosphoribosyltransferase, gene trpD (ETA_16020), UniProt B2VKT4, EC 2.4.2.18
  N-(5-phospho-beta-D-ribosyl)anthranilate + diphosphate = 5-phospho-alpha-D-ribose 1-diphosphate + anthranilate [RHEA:11768]
  Cofactors: Mg(2+)
  Evidence for the pathway: by sequence model
Step 5 of 5: Tryptophan synthase alpha chain, gene trpA (ETA_15990), UniProt B2VKT1, EC 4.2.1.20
  (1S,2R)-1-C-(indol-3-yl)glycerol 3-phosphate + L-serine = D-glyceraldehyde 3-phosphate + L-tryptophan + H2O [RHEA:10532]
  Evidence for the pathway: by sequence model
Step 5 of 5: Tryptophan synthase beta chain, gene trpB (ETA_16000), UniProt B2VKT2, EC 4.2.1.20
  (1S,2R)-1-C-(indol-3-yl)glycerol 3-phosphate + L-serine = D-glyceraldehyde 3-phosphate + L-tryptophan + H2O [RHEA:10532]
  Cofactors: pyridoxal 5'-phosphate
  Evidence for the pathway: by sequence model
